# BfrR regulon

Organism: Streptococcus suis 05ZYH33
Source: RegPrecise 3
Regulator type: Transcription factor
Regulation mode: repressor
Size: 5 genes in 1 operons
Method: comparative genomics reconstruction; positions are relative to the first gene's start codon

Regulated operons:
- bfrR-bfrF-bfrG-bfrE-bfrA. Site: TTATTGAAACGTTTCACAAG at -33 (score 6.1). Genes: bfrR (SSU05_1341): Fructooligosaccharides utilization transcriptional regulator BfrR, LacI family; bfrF (SSU05_1340): Fructooligosaccharides ABC transporter, permease protein 1; bfrG (SSU05_1339): Fructooligosaccharides ABC transporter, permease protein 2; bfrE (SSU05_1338): Fructooligosaccharides ABC transporter, substrate-binding protein; bfrA (SSU05_1337): Beta-fructosidases (EC 3.2.1.26).

Biological process: Fructooligosaccharides utilization
Regulator family: LacI
Regulator locus tag: SSU05_1341
Regulog: BfrR - Streptococcaceae
